Ikbkb: innate immunity interactions
Curated in InnateDB. Organism: Mus musculus.

Complex of 3 interactors (physical association). anti bait coimmunoprecipitation, macrophage, ascites, PMID 24323043
Complex of 3 interactors (physical association). coimmunoprecipitation, fibroblast, embryonic fibroblast cell line, PMID 14636585
Complex of 4 interactors (physical association). anti bait coimmunoprecipitation, macrophage, ascites, PMID 21703539
Complex of 4 interactors (physical association). anti bait coimmunoprecipitation, macrophage, bone marrow, PMID 21552281
Complex of 4 interactors (physical association). coimmunoprecipitation, fibroblast, embryonic fibroblast cell line, PMID 14636585
Complex of 4 interactors (physical association). coimmunoprecipitation, macrophage, ascites, PMID 18362886
Complex of 5 interactors (physical association). anti bait coimmunoprecipitation, macrophage, ascites, PMID 21949249
Complex of 5 interactors (physical association). coimmunoprecipitation, T cell, spleen, PMID 18227156
Complex of 6 interactors (physical association). anti bait coimmunoprecipitation, macrophage, ascites, PMID 21949249
Ikbkb interacts with Akt1 (physical association). anti bait coimmunoprecipitation, dendritic cell, bone marrow, PMID 17660512
Ikbkb interacts with Casp8 (physical association). coimmunoprecipitation, B cell, splenocyte, PMID 17213198
Ikbkb interacts with Cd40 (physical association). coimmunoprecipitation, B cell, splenocyte, PMID 18635759; affinity chromatography technology, PMID 18635759
Ikbkb interacts with Cuedc2 (physical association). coimmunoprecipitation, macrophage, ascites, PMID 18362886
Ikbkb interacts with Irf7 (physical association; Irf7 dna). anti bait coimmunoprecipitation, dendritic cell, bone marrow, PMID 16612387
Ikbkb interacts with Ptpn11 (physical association). coimmunoprecipitation, macrophage, ascites, PMID 17954568
Ikbkb interacts with Tab1 (physical association). coimmunoprecipitation, epithelial cell, breast adenocarcinoma cell line, PMID 18316610
Ikbkb interacts with Tnfrsf1a (physical association). coimmunoprecipitation, embryonic fibroblast cell line, PMID 19150425; affinity chromatography technology, PMID 16547522
Ikbkb physically interacts with Akt1 (physical interaction). coimmunoprecipitation, fibroblast, embryonic fibroblast cell line, PMID 10485711
Ikbkb physically interacts with Chuk (physical interaction). coimmunoprecipitation, T cell, thymocyte, PMID 16498412; coimmunoprecipitation, PMID 16051172
Ikbkb physically interacts with Hes1 (physical interaction; Hes1 dna). chromatin immunoprecipitation assays, fibroblast, fibroblast cell line, PMID 15536134
Ikbkb physically interacts with Ikbkg (physical interaction). coimmunoprecipitation, fibroblast, PMID 16613850; enzymatic study, PMID 21606193
Ikbkb physically interacts with Nfkbib (physical interaction). coimmunoprecipitation, kidney cell line, PMID 10497169; enzymatic study, PMID 10593965; enzymatic study, PMID 16260493
Ikbkb physically interacts with Scnn1b (physical interaction). two hybrid, PMID 15292220; coimmunoprecipitation, kidney cell line, PMID 15292220
Ikbkb physically interacts with Tnfrsf1a (physical interaction). coimmunoprecipitation, fibroblast, PMID 10795740
Ikbkg interacts with Ikbkb (physical association). molecular sieving, PMID 18216269; affinity chromatography technology, PMID 21606193; anti bait coimmunoprecipitation, Embryonic fibroblast, PMID 18266467; affinity chromatography technology, PMID 12808104; affinity chromatography technology, PMID 16378096; affinity chromatography technology, PMID 10748240; anti bait coimmunoprecipitation, PMID 20404153; affinity chromatography technology, PMID 23825957; affinity chromatography technology, PMID 23871670; affinity chromatography technology, PMID 24240172; anti bait coimmunoprecipitation, PMID 16306937; pull down, PMID 20211142
MLST8 interacts with Ikbkb (physical association). two hybrid, PMID 18755269
Map3k7 interacts with Ikbkb (physical association). coimmunoprecipitation, epithelial cell, breast adenocarcinoma cell line, PMID 18316610
Nlrc5 interacts with Ikbkb (physical association). anti bait coimmunoprecipitation, macrophage, ascites, PMID 26620909
Phosphorylation of Ikbkb by Map3k7 (phosphorylation; Map3k7 as enzyme, Ikbkb as enzyme target). in-gel kinase assay, PMID 16301747
Phosphorylation of NFKBIA by Ikbkb (phosphorylation reaction; Ikbkb as enzyme, NFKBIA as enzyme target). protein kinase assay, embryonic fibroblast cell line, PMID 19150425
Phosphorylation of NFKBIA by Ikbkb (phosphorylation; Ikbkb as enzyme, NFKBIA as enzyme target). protein kinase assay, PMID 16291755; in-gel kinase assay, fibroblast, fibroblast cell line, PMID 16360644; in-gel kinase assay, kidney cell line, PMID 18617513
Prkcq interacts with Ikbkb (physical association). coimmunoprecipitation, T cell, spleen, PMID 18227156
Rps6ka2 physically interacts with Ikbkb (physical interaction). anti tag coimmunoprecipitation, kidney cell line, PMID 14966265
TRAF2 interacts with Ikbkb (physical association). anti tag coimmunoprecipitation, embryonic fibroblast cell line, PMID 19150425; fluorescent resonance energy transfer, embryonic fibroblast cell line, PMID 19150425